Organism: Dickeya dadantii 3937
Source: CollecTF

Targets (3):
- Dda3937_03042: site TAATATTGAGAACCATTTACA at NC_014500.1:3375162-3375182, DNAse footprinting, EMSA, PMID 12423024
- Dda3937_03371: site ATTAATAAAAACCATTGTCA at NC_014500.1:3575336-3575355, DNAse footprinting, EMSA, PMID 12423024
- Dda3937_03372: site TTAATTCAACATTCATAAC at NC_014500.1:3577018-3577036, DNAse footprinting, EMSA, PMID 12423024

Regulon: Fur regulon
Regulator gene: D2BRN2
